KRT39 (Homo sapiens): relations recorded in Comparative Toxicogenomics Database

KRT39 is affected by aflatoxin B1 [PMID 27153756]; benzo[a]pyrene [PMID 27901495]; propanal [PMID 26079696]; valproic acid [PMID 29154799].